Reaction: hydrogencarbonate + NADH + propanoyl-CoA + H(+) = 2-methyl-3-oxopropanoate + CoA + NAD(+) + H2O
Mass and charge balanced.
Compounds:
- hydrogencarbonate (MNXM1094693; chebi:17544), CHO3, charge -1, SMILES [H]OC(=O)[O-]
- NADH (MNXM10; chebi:57945), C21H27N7O14P2, charge -2, SMILES NC(=O)C1=CN([C@@H]2O[C@H](COP(=O)([O-])OP(=O)([O-])OC[C@H]3O[C@@H](N4C=NC5=C4N=CN=C5N)[C@H](O)[C@@H]3O)[C@@H](O)[C@H]2O)C=CC1
- propanoyl-CoA (MNXM1364266; chebi:57392), C24H36N7O17P3S, charge -4, SMILES CCC(=O)SCCNC(=O)CCNC(=O)[C@H](O)C(C)(C)COP(=O)([O-])OP(=O)([O-])OC[C@H]1O[C@@H](N2C=NC3=C2N=CN=C3N)[C@H](O)[C@@H]1OP(=O)([O-])[O-]
- H(+) (MNXM1; mnx:PROTON), H, charge 1, SMILES [H+]
- 2-methyl-3-oxopropanoate (MNXM305; chebi:57700), C4H5O3, charge -1, SMILES CC(C=O)C(=O)[O-]
- CoA (MNXM727276; chebi:57287), C21H32N7O16P3S, charge -4, SMILES CC(C)(COP(=O)([O-])OP(=O)([O-])OC[C@H]1O[C@@H](N2C=NC3=C2N=CN=C3N)[C@H](O)[C@@H]1OP(=O)([O-])[O-])[C@@H](O)C(=O)NCCC(=O)NCCS
- NAD(+) (MNXM8; chebi:57540), C21H26N7O14P2, charge -1, SMILES NC(=O)C1=CC=C[N+]([C@@H]2O[C@H](COP(=O)([O-])OP(=O)([O-])OC[C@H]3O[C@@H](N4C=NC5=C4N=CN=C5N)[C@H](O)[C@@H]3O)[C@@H](O)[C@H]2O)=C1
- H2O (WATER; mnx:WATER), H2O, charge 0, SMILES [H]O[H]

The same reaction in each source database:
- MetaCyc: methylmalonate semialdehyde + coenzyme A + NAD+ + H2O => propanoyl-CoA + hydrogen carbonate + NADH + H+
- Rhea: 2-methyl-3-oxopropanoate + NAD(+) + CoA + H2O = propanoyl-CoA + hydrogencarbonate + NADH + H(+)
- ModelSEED: H2O + NAD + CoA + 3-Oxo-2-methylpropanoate = NADH + H+ + Propionyl-CoA + H2CO3

Names: 2-methyl-3-oxopropanoate:NAD+ 3-oxidoreductase (CoA-propanoylating); 1.2.1.27-RXN.c; MMSA dehydrogenase; MSDH; Methylmalonate-semialdehyde dehydrogenase (acylating); methylmalonate-semialdehyde dehydrogenase (acylating); 1.2.1.27-RXN.m; rxn15_v; rxn15_r; rxn15_m; methylmalonate-semialdehyde dehydrogenase (CoA acylating)
EC numbers: 1.2.1.27 (methylmalonate-semialdehyde dehydrogenase (CoA acylating))
Source identifiers: MetaCyc 1.2.1.27-RXN, Rhea 20804, ModelSEED rxn17200, ModelSEED rxn27482, ModelSEED rxn32555, ModelSEED rxn32802, ModelSEED rxn32804
MetaNetX MNXR114956
